Luo-Rudy Mammalian Ventricular Model I 1991 (CellML model, repository cadimjf/AutomaticGenerationOpenMPCode)

Publication: PMID 1709839

This model has been curated and unit checked and is known to replicate the published results in OpenCell and COR.
In 1991, Ching-hsing Luo and Yoram Rudy published a mathematical model of the ventricular cardiac action potential. This original model is the first of the two Luo-Rudy models, and it has subsequently come to be known as the Luo-Rudy I model. It is a significant update of the Beeler-Reuter mammalian ventricular model (1977) (see the figure below), and like the the Beeler-Reuter model, the Luo-Rudy I model uses Hodgkin-Huxley type equations to calculate ionic currents.
The complete original paper reference is cited below:
A Model of the Ventricular Cardiac Action Potential - Depolarisation, Repolarisation and Their Interaction, Ching-hsing Luo and Yoram Rudy, 1991 Circulation Research, 68, 1501-1526. PubMed ID: 1709839

Component membrane
  values: V = -84.3801 millivolt, R = 8314 joule per kilomole kelvin, T = 310 kelvin, F = 96484.6 coulomb per mole, C = 1 microF per cm2, stim_start = 100 millisecond, stim_end = 1e+10 millisecond, stim_period = 1000 millisecond, stim_duration = 2 millisecond, stim_amplitude = -25.5 microA per cm2
  I_stim = {stim_amplitude if time >= stim_start and time <= stim_end and time - stim_start - floor((time - stim_start) / stim_period) * stim_period <= stim_duration; otherwise 0}
  d(V)/dtime = (-1) / C * (I_stim + i_Na + i_si + i_K + i_K1 + i_Kp + i_b)
Component fast_sodium_current
  values: g_Na = 23 milliS per cm2
  E_Na = R * T / F * ln(Nao / Nai)
  i_Na = g_Na * m^3 * h * j * (V - E_Na)
Component fast_sodium_current_m_gate
  values: m = 0.00171338
  alpha_m = 0.32 * (V + 47.13) / (1 - exp((-0.1) * (V + 47.13)))
  beta_m = 0.08 * exp((-V) / 11)
  d(m)/dtime = alpha_m * (1 - m) - beta_m * m
Component fast_sodium_current_h_gate
  values: h = 0.982661
  alpha_h = {0.135 * exp((80 + V) / (-6.8)) if V < -40; otherwise 0}
  beta_h = {3.56 * exp(0.079 * V) + 310000 * exp(0.35 * V) if V < -40; otherwise 1 / (0.13 * (1 + exp((V + 10.66) / (-11.1))))}
  d(h)/dtime = alpha_h * (1 - h) - beta_h * h
Component fast_sodium_current_j_gate
  values: j = 0.989108
  alpha_j = {((-127140) * exp(0.2444 * V) - 3.474e-05 * exp((-0.04391) * V)) * (V + 37.78) / (1 + exp(0.311 * (V + 79.23))) if V < -40; otherwise 0}
  beta_j = {0.1212 * exp((-0.01052) * V) / (1 + exp((-0.1378) * (V + 40.14))) if V < -40; otherwise 0.3 * exp((-2.535e-07) * V) / (1 + exp((-0.1) * (V + 32)))}
  d(j)/dtime = alpha_j * (1 - j) - beta_j * j
Component slow_inward_current
  E_si = 7.7 - 13.0287 * ln(Cai / 1)
  i_si = 0.09 * d * f * (V - E_si)
Component slow_inward_current_d_gate
  values: d = 0.00302126
  alpha_d = 0.095 * exp((-0.01) * (V - 5)) / (1 + exp((-0.072) * (V - 5)))
  beta_d = 0.07 * exp((-0.017) * (V + 44)) / (1 + exp(0.05 * (V + 44)))
  d(d)/dtime = alpha_d * (1 - d) - beta_d * d
Component slow_inward_current_f_gate
  values: f = 0.999968
  alpha_f = 0.012 * exp((-0.008) * (V + 28)) / (1 + exp(0.15 * (V + 28)))
  beta_f = 0.0065 * exp((-0.02) * (V + 30)) / (1 + exp((-0.2) * (V + 30)))
  d(f)/dtime = alpha_f * (1 - f) - beta_f * f
Component time_dependent_potassium_current
  values: PR_NaK = 0.01833
  g_K = 0.282 * sqrt(Ko / 5.4)
  E_K = R * T / F * ln((Ko + PR_NaK * Nao) / (Ki + PR_NaK * Nai))
  i_K = g_K * X * Xi * (V - E_K)
Component time_dependent_potassium_current_X_gate
  values: X = 0.0417603
  alpha_X = 0.0005 * exp(0.083 * (V + 50)) / (1 + exp(0.057 * (V + 50)))
  beta_X = 0.0013 * exp((-0.06) * (V + 20)) / (1 + exp((-0.04) * (V + 20)))
  d(X)/dtime = alpha_X * (1 - X) - beta_X * X
Component time_dependent_potassium_current_Xi_gate
  Xi = {2.837 * (exp(0.04 * (V + 77)) - 1) / ((V + 77) * exp(0.04 * (V + 35))) if V > -100; otherwise 1}
Component time_independent_potassium_current
  g_K1 = 0.6047 * sqrt(Ko / 5.4)
  E_K1 = R * T / F * ln(Ko / Ki)
  i_K1 = g_K1 * K1_infinity * (V - E_K1)
Component time_independent_potassium_current_K1_gate
  alpha_K1 = 1.02 / (1 + exp(0.2385 * (V - E_K1 - 59.215)))
  beta_K1 = (0.49124 * exp(0.08032 * (V + 5.476 - E_K1)) + 1 * exp(0.06175 * (V - (E_K1 + 594.31)))) / (1 + exp((-0.5143) * (V - E_K1 + 4.753)))
  K1_infinity = alpha_K1 / (alpha_K1 + beta_K1)
Component plateau_potassium_current
  values: g_Kp = 0.0183 milliS per cm2
  E_Kp = E_K1
  Kp = 1 / (1 + exp((7.488 - V) / 5.98))
  i_Kp = g_Kp * Kp * (V - E_Kp)
Component background_current
  values: E_b = -59.87 millivolt, g_b = 0.03921 milliS per cm2
  i_b = g_b * (V - E_b)
Component ionic_concentrations
  values: Nao = 140 millimolar, Nai = 18 millimolar, Ki = 145 millimolar, Ko = 5.4 millimolar
Component intracellular_calcium_concentration
  values: Cai = 0.000179488 millimolar
  d(Cai)/dtime = (-0.0001) / 1 * i_si + 0.07 * (0.0001 - Cai)